PHOSPHO-CREC (cpd29499) in ModelSEED biochemistry

Formed in:
- ATP + CREC-MONOMER <=> ADP + PHOSPHO-CREC (rxn27770)
Consumed in:
- CREB-MONOMER + PHOSPHO-CREC <=> CREC-MONOMER + PHOSPHO-CREB (rxn27769)
- PHOB-MONOMER + PHOSPHO-CREC <=> CREC-CPLX + PHOSPHO-PHOB (rxn28062)